Inhibition of Myocardial Cell Apoptosis Is Important Mechanism for Ginsenoside in the Limitation of Myocardial Ischemia/Reperfusion Injury
Inhibition of Myocardial Cell Apoptosis Is Important Mechanism for Ginsenoside in the Limitation of Myocardial Ischemia/Reperfusion Injury. Zhihan Chen, et al. Front Pharmacol. 2022;13:806216. PMC8921549, F7

MAPK-mediated signaling pathway of ginsenoside in relieving MC apoptosis. DISC, death-induced signal complex; FasL, Fas ligand; FADD, Fas-associated death domain protein; MAPK, mitogen-activated protein kinase; ERK, extracellular signal–regulated kinase; Keap1, Kelch-like ECH-associated protein 1; Nrf2, nuclear factor E2–related factor 2; HO-1, heme oxygenase-1; MAPKAP-2, MAPK-activated protein kinase-2; MSK-1, mitogen- and stress-activated protein kinase; MAPKK, MAPK kinase; MAPKKK, MAPK kinase kinase; c-Jun, c-Jun N-terminal kinase; cyt-C, cytochrome C.

Automatic matches of the figure's words to Homo sapiens gene names (unchecked): FADD, FAS, RB1, KEAP1, BAX
